Almagate (USAN/INN)
KEGG drug D02821
Also called: Almax (TN)

[Properties]
Formula: CO3. 3Mg. 2H2O. 7OH. Al
Exact mass: 313.9617
Mol weight: 314.99

[Efficacy]
Antacid

[Interactions]
Drug interaction

[Class]
Gastrointestinal agent
DG01975  Agents for peptic ulcer
DG01954  Antacid

[Classification]
Anatomical Therapeutic Chemical (ATC) classification > A ALIMENTARY TRACT AND METABOLISM > A02 DRUGS FOR ACID RELATED DISORDERS > A02A ANTACIDS > A02AD Combinations and complexes of aluminium, calcium and magnesium compounds > A02AD03 Almagate
Drug groups > Gastrointestinal agent > DG01975  Agents for peptic ulcer > DG01954  Antacid

[Comment]
ATC code: A02AD03

[Cross-references]
CAS: 66827-12-1
PubChem: 17396978
LigandBox: D02821
